Reaction: 2 H+ + 2 NADPH + Reactive Red 22 <-> 2 NADP+ + 3-Sulfooxyethylsulfonyl-6-methoxyaniline + 4-Amino-5-hydroxy-naphthalene-1-sulfonic acid (SABIO-RK)

Bacillus sp.: azobenzene reductase (EC 1.7.1.6), azr (Q9FAW5). Source: Expression and characterization of the genes encoding azoreductases from Bacillus subtilis and Geobacillus stearothermophilus (PMID 16861800).
  H+ + NADPH + Reactive Red 22 => 3-Sulfooxyethylsulfonyl-6-methoxyaniline + NADP+ + 4-Amino-5-hydroxy-naphthalene-1-sulfonic acid; rate law Michaelis-Menten; recombinant; pH 7.5, 25 °C; concentration(Reactive Red 22) 5e-06 to 0.0001 M, kcat 7.11 s^-1, concentration(unknown compound) 0.004 mg/ml, Km(Reactive Red 22) 2.43e-05 M, Vmax 0.0003683 mol s^-1 g^-1, concentration(NADPH) 0.0005 M
Bacillus subtilis: azobenzene reductase (EC 1.7.1.6), azr (Q8RR38). Source: Expression and characterization of the genes encoding azoreductases from Bacillus subtilis and Geobacillus stearothermophilus (PMID 16861800).
  NADPH + Reactive Red 22 + H+ => NADP+ + 4-Amino-5-hydroxy-naphthalene-1-sulfonic acid + 3-Sulfooxyethylsulfonyl-6-methoxyaniline; rate law Michaelis-Menten; recombinant; pH 7.5, 25 °C; concentration(unknown compound) 0.004 mg/ml, kcat 1.8 s^-1, concentration(NADPH) 0.0005 M, Km(Reactive Red 22) 2.54e-05 M, Vmax 9.5e-05 mol s^-1 g^-1, concentration(Reactive Red 22) 5e-06 to 0.0001 M
Geobacillus stearothermophilus: azobenzene reductase (EC 1.7.1.6), azr (Q8RR37). Source: Expression and characterization of the genes encoding azoreductases from Bacillus subtilis and Geobacillus stearothermophilus (PMID 16861800).
  H+ + Reactive Red 22 + NADPH => 4-Amino-5-hydroxy-naphthalene-1-sulfonic acid + 3-Sulfooxyethylsulfonyl-6-methoxyaniline + NADP+; rate law Michaelis-Menten; recombinant; pH 7.5, 25 °C; concentration(unknown compound) 0.004 mg/ml, concentration(NADPH) 0.0005 M, Km(Reactive Red 22) 1.75e-05 M, concentration(Reactive Red 22) 5e-06 to 0.0001 M, Vmax 5.5e-05 mol s^-1 g^-1, kcat 2.04 s^-1